Pathway figure: Models showing chemical signals involved in systemic signaling and their transport routes
Paper: Role of plasmodesmata and plasmodesmata localizing proteins in systemic immunity. Gah-Hyun Lim, et al. Plant Signal Behav. 2016;11(9):e1219829. PMC5058463, F1

Caption: Models showing chemical signals involved in systemic signaling and their transport routes. (A) Inoculation of avirulent pathogen triggers accumulation of SA and the free radicals NO and ROS. The galactolipid DGDG functions together with an unknown signal (indicated by X) upstream of the SA and NO branch point and induces biosynthesis of SA and NO. The ROS species catalyze oxidative cleavage at carbon 9 of C18 Δ9 unsaturated fatty acids present on galactolipids MGDG and DGDG to form AzA. AzA induces biosynthesis of G3P by upregulating transcription of genes encoding G3P dehydrogenase and glycerol kinase. The NO-ROS-AzA-G3P pathway operates in parallel to the SA pathway. (B) A small percentage of SA, AzA and G3P are transported from the inoculated to the distal leaves. SA is transported to the distal leaves via the apoplast, defined as the space between the cell wall and cytoplasm. AzA and G3P are transported to the distal leaves via plasmodesmata (PD), which are cytoplasmic connections between adjacent cells. The induced levels of cytosolic SA inhibits PD permeability, and this in turn correlates with pathogen induced reduction in PD permeability. The levels of PD localizing protein 5 regulates PD permeability and thereby transport of AzA and G3P via PD but has no affect on the transport of SA. Both PDLP1 and PDLP5 proteins are required for SAR and contribute to the partitioning of the lipid transfer protein AZI1 between the plastids (chl) and cytoplasm.
